Target family: Iota subfamily
Class: enzyme

Members:
- protein kinase C iota: PRKCI (protein kinase C iota)
- protein kinase C zeta: PRKCZ (protein kinase C zeta)